Antithrombin III human (USP)
KEGG drug D06571
Also called: Antithrombin III (INN); Kybernin (TN)

Efficacy
  Anticoagulant

Class
  Blood modifier agent
  DG01950  Antithrombotic agent
  DG01709  Heparin anticoagulant
  DG03285  Antithrombin

Classification
  Anatomical Therapeutic Chemical (ATC) classification > B BLOOD AND BLOOD FORMING ORGANS > B01 ANTITHROMBOTIC AGENTS > B01A ANTITHROMBOTIC AGENTS > B01AB Heparin group > B01AB02 Antithrombin III
  USP drug classification > Blood Products and Modifiers > Blood Component Deficiency/ Replacement > Blood Component Deficiency/ Replacement, Thrombosis > Antithrombin III (human)
  Drug groups > Blood modifier agent > DG01950  Antithrombotic agent > DG01709  Heparin anticoagulant > DG03285  Antithrombin

Comment
  Recombinant human antithrombin
  ATC code: B01AB02

Cross-references
  CAS: 9000-94-6
  PubChem: 47208227
